MNXR194091: reaction in the MetaNetX namespace

Reaction: S-adenosyl-L-homocysteine + H(+) + 9,10-dihydroxy-7-methoxy-3-(2-oxopropyl)-1H-benzo[g]isochromen-1-one = S-adenosyl-L-methionine + 7,9,10-trihydroxy-3-(2-oxopropyl)-1H-benzo[g]isochromen-1-one
Mass and charge balanced.
Compounds:
- S-adenosyl-L-homocysteine (MNXM1102167; chebi:57856), C14H20N6O5S, charge 0, SMILES NC1=NC=NC2=C1N=CN2[C@@H]1O[C@H](CSCC[C@H]([NH3+])C(=O)[O-])[C@@H](O)[C@H]1O
- H(+) (MNXM1; mnx:PROTON), H, charge 1, SMILES [H+]
- 9,10-dihydroxy-7-methoxy-3-(2-oxopropyl)-1H-benzo[g]isochromen-1-one (MNXM748197; chebi:146010), C17H14O6, charge 0, SMILES COC1=CC(O)=C2C(=C1)C=C1C=C(CC(C)=O)OC(=O)C1=C2O
- S-adenosyl-L-methionine (MNXM1363767; chebi:59789), C15H23N6O5S, charge 1, SMILES C[S+](CC[C@H]([NH3+])C(=O)[O-])C[C@H]1O[C@@H](N2C=NC3=C2N=CN=C3N)[C@H](O)[C@@H]1O
- 7,9,10-trihydroxy-3-(2-oxopropyl)-1H-benzo[g]isochromen-1-one (MNXM748196; chebi:146009), C16H12O6, charge 0, SMILES CC(=O)CC1=CC2=CC3=CC(O)=CC(O)=C3C(O)=C2C(=O)O1

The same reaction in each source database:
- Rhea 62864: 7,9,10-trihydroxy-3-(2-oxopropyl)-1H-benzo[g]isochromen-1-one + S-adenosyl-L-methionine = 9,10-dihydroxy-7-methoxy-3-(2-oxopropyl)-1H-benzo[g]isochromen-1-one + S-adenosyl-L-homocysteine + H(+)
